Biosynthesis of BD-12 in Streptomyces luteocolor

Organism: Streptomyces luteocolor (NCBI taxon 285500)
Biosynthetic class: NRPS, Type I
Locus: LC122485.1
Annotation: completeness unknown, quality questionable.

Compounds
- BD-12: C18H30N8O8, 486.2187 Da; SMILES [H][C@]12N\C(N[C@]1([H])C(=O)N(C)CC2O)=N/[C@@H]1OC(CO)[C@H](OC(N)=O)[C@H](O)C1N(C)C(=O)CNC=N; bioactivity: antibacterial, antifungal

Genes, in cluster order
- BAU50924.1 (190 aa, - strand): acyl-CoA dehydrogenase. predicted role: biosynthetic, additional
- BAU50925.1 (491 aa, + strand): N-formimidoyl fortimicin A synthase. predicted role: biosynthetic, additional; domains DAO
- BAU50926.1 (264 aa, + strand): hydrolase. predicted role: biosynthetic, additional; domains Abhydrolase_6, PF00561
- BAU50927.1 (608 aa, - strand): ABC transporter. predicted role: transport
- BAU50928.1 (516 aa, - strand): ABC transporter. predicted role: transport
- BAU50929.1 (564 aa, + strand): peptidase
- BAU50930.1 (457 aa, + strand): methyltransferase
- BAU50931.1 (239 aa, - strand): hypothetical protein
- BAU50932.1 (266 aa, - strand): regulatory protein. predicted role: regulatory
- BAU50933.1 (282 aa, + strand): regulatory protein
- BAU50934.1 (567 aa, - strand): carbamoyl transferase. predicted role: biosynthetic, additional; domains Carbam_trans_N
- BAU50935.1 (288 aa, + strand): FemAX protein
- BAU50936.1 (356 aa, - strand): glycosyl transferase. predicted role: biosynthetic, additional; domains Glycos_transf_2
- BAU50937.1 (239 aa, - strand): methyltransferase. predicted role: biosynthetic, additional
- BAU50938.1 (413 aa, - strand): carbamoyl-phosphate synthetase. predicted role: biosynthetic, additional; domains ATP-grasp_3, Dala_Dala_lig_C
- BAU50939.1 (223 aa, - strand): deacetylase. predicted role: biosynthetic, additional; domains PIG-L
- BAU50940.1 (332 aa, - strand): oxidoreductase. predicted role: biosynthetic, additional; domain order NAD_binding_4
- BAU50941.1 (350 aa, - strand): oxidoreductase. predicted role: biosynthetic, additional
- BAU50942.1 (251 aa, - strand): acyltransferase
- BAU50943.1 (342 aa, - strand): L-arginine hydroxylase. predicted role: biosynthetic, additional; domain order TauD
- BAU50944.1 (615 aa, - strand): nonribosomal peptide synthetase. predicted role: biosynthetic; domain order AMP-binding - PCP
- BAU50945.1 (377 aa, - strand): aminotransferase. predicted role: biosynthetic, additional; domain order Aminotran_1_2
- BAU50946.1 (320 aa, + strand): macrolide phosphotransferase. predicted role: biosynthetic, additional; domains APH
- BAU50947.1 (456 aa, - strand): serine dehydratase
- BAU50948.1 (420 aa, - strand): serine hydroxymethyltransferase. predicted role: biosynthetic, additional; domain order Aminotran_1_2
- BAU50949.1 (125 aa, - strand): glycine cleavage system protein H
- BAU50950.1 (374 aa, - strand): glycine cleavage system protein T
- BAU50951.1 (132 aa, + strand): ATP-binding protein

References: PMID 27084005